Organism: Brucella melitensis 16M
Source: RegPrecise 3
Regulator type: Transcription factor
Regulation mode: activator (repressor)
Size: 1 genes in 1 operons
Method: comparative genomics reconstruction; positions are relative to the first gene's start codon

Regulated operons:
Operon hypD
  Site: TCTTGTCGACAAGA at -89 (score 5.2)
  hypD (BMEII1006): 1-pyrroline-4-hydroxy-2-carboxylate deaminase (EC 3.5.4.22) # predicted

Regulon: HypR regulon
Biological process: Proline and 4-hydrohyproline utilization
Effector: Proline
Regulator family: GntR/Others
Regulator locus tag: BMEII1007
Regulog: HypR - Rhizobiales
